Adrenal insufficiency, NR5A1 related
KEGG disease H02316
Category: Endocrine and metabolic disease

NR5A1, also termed steroidogenic factor 1 (SF-1), is a nuclear receptor and a key transcriptional regulator of genes involved in the hypothalamic-pituitary-steroidogenic axis. There are some known mutations of the NR5A1 gene in humans. A few of them were originally identified in patients with adrenal insufficiency. In 46,XY individuals, NR5A1-related phenotypes may range from disorders of sex development (DSD) to oligo/azoospermia, and in 46,XX individuals, from 46,XX ovotesticular and testicular DSD to primary ovarian insufficiency.

Genes:
  NR5A1 (nuclear receptor subfamily 5 group A member 1)

Pathways:
  Cortisol synthesis and secretion (hsa04927)

Networks:
  CRH-ACTH-cortisol signaling (nt06310)

Classification:
  Human diseases in ICD-11 classification > 05 Endocrine, nutritional or metabolic diseases > Endocrine diseases > Disorders of the adrenal glands or adrenal hormone system > 5A74  Adrenocortical insufficiency
  Pathway-based classification of diseases > Endocrine system > nt06310  CRH-ACTH-cortisol signaling

Cross-references:
  ICD-11: 5A74.Y
  MeSH: C567838
  OMIM: 612964

References:
  Achermann JC et al. Gonadal determination and adrenal development are regulated by the orphan nuclear receptor steroidogenic factor-1, in a dose-dependent manner. J Clin Endocrinol Metab 87:1829-33 (2002) doi:10.1210/jcem.87.4.8376
  Lourenco D et al. Mutations in NR5A1 associated with ovarian insufficiency. N Engl J Med 360:1200-10 (2009) doi:10.1056/NEJMoa0806228
  Domenice S et al. Wide spectrum of NR5A1-related phenotypes in 46,XY and 46,XX individuals. Birth Defects Res C Embryo Today 108:309-320 (2016) doi:10.1002/bdrc.21145
